A biosynthetic gene cluster
Organism: Streptomyces hygroscopicus (NCBI taxon 1912)
Biosynthetic class: PKS
Locus: AY947889.1
Annotation: completeness unknown, quality questionable.

Genes, in cluster order
- AAY28209.1 (762 aa, - strand): unknown. predicted role: other
- AAY28210.1 (138 aa, - strand): unknown
- AAY28211.1 (327 aa, - strand): unknown. predicted role: biosynthetic, additional; domains DIT1_PvcA
- AAY28212.1 (418 aa, - strand): unknown. predicted role: biosynthetic, additional; domains p450
- AAY28213.1 (608 aa, - strand): unknown. predicted role: biosynthetic, additional; domains GATase_7, Asn_synthase
- AAY28214.1 (476 aa, - strand): putative transmembrane efflux protein. predicted role: transport
- AAY28215.1 (256 aa, - strand): unknown. predicted role: transport
- AAY28216.1 (360 aa, - strand): FtrD. predicted role: transport
- AAY28217.1 (358 aa, - strand): lipoprotein. predicted role: transport
- AAY28218.1 (227 aa, - strand): unknown. predicted role: transport
- AAY28219.1 (300 aa, - strand): putative secreted protein
- AAY28220.1 (263 aa, - strand): putative hydrolase. predicted role: biosynthetic, additional; domain order Thioesterase
- AAY28221.1 (294 aa, + strand): putative transcriptional regulator. predicted role: regulatory
- AAY28222.1 (253 aa, - strand): putative transcriptional regulator. predicted role: regulatory
- hbmL (AAY28223.1; 498 aa, + strand): HbmL. predicted role: biosynthetic, additional
- hbmX (AAY28224.1; 156 aa, - strand): HbmX
- hbmAI (AAY28225.1; 6820 aa, + strand): HbmAI. predicted role: biosynthetic; domain order CAL_domain - PKS_KR - ACP - PKS_KS(Modular-KS) - PKS_AT - PKS_DH - PKS_ER - PKS_KR - PKS_PP - PKS_KS(Modular-KS) - PKS_AT - PKS_DH - PKS_ER - PKS_KR - PKS_PP - PKS_KS(Modular-KS) - PKS_AT - PKS_KR - PKS_PP - PKS_Docking_Cterm
- hbmAII (AAY28226.1; 3431 aa, + strand): HbmAII. predicted role: biosynthetic; domain order PKS_Docking_Nterm - PKS_KS(Modular-KS) - PKS_AT - PKS_DH - PKS_KR - PKS_PP - PKS_KS(Modular-KS) - PKS_AT - PKS_KR - ACP - PKS_Docking_Cterm
- hbmAIII (AAY28227.1; 3868 aa, + strand): HbmAIII. predicted role: biosynthetic; domain order PKS_KS(Modular-KS) - PKS_AT - PKS_DH - PKS_ER - PKS_KR - PKS_PP - PKS_KS(Modular-KS) - PKS_AT - PKS_DH - PKS_KR - PKS_PP
- hbmN (AAY28228.1; 685 aa, - strand): HbmN. predicted role: biosynthetic, additional; domains Carbam_trans_N
- hbmH (AAY28229.1; 370 aa, - strand): HbmH. predicted role: biosynthetic, additional; domain order FkbH
- hbmI (AAY28230.1; 370 aa, - strand): HbmI. predicted role: biosynthetic, additional; domains Acyl-CoA_dh_N, Acyl-CoA_dh_M, Acyl-CoA_dh_1
- hbmJ (AAY28231.1; 91 aa, - strand): HbmJ. predicted role: biosynthetic, additional; domain order PP-binding
- hbmK (AAY28232.1; 288 aa, - strand): HbmK. predicted role: biosynthetic, additional
- hbmG (AAY28233.1; 218 aa, + strand): HbmG. predicted role: biosynthetic, additional; domains Methyltransf_3, PCMT
- hbmRII (AAY28234.1; 926 aa, - strand): HbmRII. predicted role: regulatory
- hbmO (AAY28235.1; 354 aa, - strand): HbmO. predicted role: biosynthetic, additional; domains DHQ_synthase
- hbmFdx (AAY28236.1; 64 aa, - strand): HbmFdx. predicted role: other
- hbmP (AAY28237.1; 397 aa, - strand): HbmP. predicted role: biosynthetic, additional; domains p450
- hbmRI (AAY28238.1; 947 aa, - strand): HbmRI. predicted role: regulatory

References: PMID 16085885

This cluster makes herbimycin A (MIBiG BGC0000074).

Compounds
- herbimycin A: C30H42N2O9, 574.2890 Da; SMILES CO[C@H]1C[C@H](C)[C@@H](OC)C2=CC(=O)C=C(NC(=O)\C(C)=C\C=C/[C@H](OC)[C@@H](OC(N)=O)\C(C)=C\[C@H](C)[C@H]1OC)C2=O; bioactivity: antibacterial, antifungal, cytotoxic, herbicidal; database ids npatlas:NPA03301